Text mining of the figure suggests these Homo sapiens genes: TLR3, IFIT3, IFIT2, ISG15, IFI6, IRF7, IRF9, IRF3, TLR7, PDE12, IFIT1

Caption: Postulated mechanism of disease resistance in cattle to PPRV—Schematic representation of roles of differentially expressed genes. The TLR7 mediated differential induction of RIG-I, DHX58, RLR and MDA5 contributes to the differential interferon levels which in turn modulate the viral replication across these two species. The increased levels of PDE12 might contribute to negative regulator of the OAS pathway in goats.
Paper: RNAseq Reveals the Contribution of Interferon Stimulated Genes to the Increased Host Defense and Decreased PPR Viral Replication in Cattle. Krishnaswamy Gopalan Tirumurugaan, et al. Viruses. 2020 Apr;12(4):463. PMC7232496, F7
Pathway figure: Postulated mechanism of disease resistance in cattle to PPRV—Schematic representation of roles of differentially expressed genes
